Ortholog: cellulose synthase-like protein
KEGG ortholog K20924
Symbol: CSLD
EC: 2.4.1.-

Functional classification:
  KEGG Orthology (KO) > Brite Hierarchies > Protein families: metabolism > Glycosyltransferases
  Glycosyltransferases > Polysaccharide > Structural polysaccharide

Genes in model organisms:
  Arabidopsis thaliana (thale cress): CSLD6, CSLD1, CSLD3, CSLD4, CSLD2
  Oryza sativa japonica (Japanese rice): CSLD2, CSLD5, CSLD1, 9271833

Cross-references:
  GO: 0016760
  TC: 4.D.3.1.9
  CAZy: GT2

References:
  Yin Y et al. A survey of plant and algal genomes and transcriptomes reveals new insights into the evolution and function of the cellulose synthase superfamily. BMC Genomics 15:260 (2014) doi:10.1186/1471-2164-15-260
  Wang X et al. AtCSLD3, a cellulose synthase-like gene important for root hair growth in arabidopsis. Plant Physiol 126:575-86 (2001) doi:10.1104/pp.126.2.575
